A biochemical reaction

## Equation
5-Carboxyvanillic acid <=> Vanillate + CO2

## Compounds
  CO2 (C00011, CO2)
  Vanillate (C06672, C8H8O4)
  5-Carboxyvanillic acid (C18338, C9H8O6)

## Substrate-product pairs
  Vanillate / 5-Carboxyvanillic acid (RC00390)

## Pathways
  Aminobenzoate degradation (map00627)
  Microbial metabolism in diverse environments (map01120)

Name of this reaction: 5-carboxyvanillate 5-carboxy-lyase (vanillate-forming)
KEGG reaction R09278

## Orthologs
  5-carboxyvanillate decarboxylase (ligW, K15063)

## Comment
  5-carboxyvanillate decarboxylase, ligW
